MNXR137258: Glycerophosphoinositol plasma membrane permease

Reaction: glycerophosphatidyl-D-myo-inositol [side 1] = glycerophosphatidyl-D-myo-inositol [side 2]
Mass and charge balanced. Transport between compartments.
Compounds:
- glycerophosphatidyl-D-myo-inositol (MNXM18175; seedM:cpd16805)

The same reaction in each source database:
- ModelSEED rxn12980 (Glycerophosphoinositol plasma membrane permease; GIT1_2; Glycerophosphoinositol permease): glycerophosphatidyl-D-myo-inositol [outside] = glycerophosphatidyl-D-myo-inositol [inside]
